Organism: Homo sapiens

Complexes listed under this subunit:
TIMM10 x6, AGK, TIMM29, TIMM22, TIMM10B, [this subunit] x5 [PDB; PDB:7cgp]
TIM22 complex: TIMM10 x2, AGK, TRMT10B, TIMM29, TIMM22, [this subunit] x2 [ComplexPortal, SIGNOR; PMID 32901109, 14755292; PDB:7CGP]
TIM (TIM9, TIM10) complex, mitochondrial: TIMM10 x3, [this subunit] x3 [CORUM, Compleat, ComplexPortal, PDB, hu.MAP2; PMID 16387659, 14755292; PDB:2bsk]
mitochondrial intermembrane space protein transporter complex: TIMM10, TIMM10B, [this subunit] [Compleat, ComplexPortal; PMID 32901109, 14755292, 9822593, 14726512]

Subunit: TIMM9